Trigeminal nerve activation leads to Increased neurokinin A (NKA) by neuronal cells
Key event relationship 1583, AOP-Wiki
Upstream event: Trigeminal nerve activation
Downstream event: Increased neurokinin A (NKA) by neuronal cells

Part of:
- Volatile Organic Chemicals Activate TRPA1 Receptor to Induce Sensory Pulmonary Irritation (AOP 196)